A biosynthetic gene cluster
Organism: Corallococcus coralloides (NCBI taxon 184914)
Biosynthetic class: NRPS, Type I; PKS
Locus: HM071004.1
Annotation: completeness unknown, quality questionable.

Genes, in cluster order
- corO (ADI59538.1): CorO. predicted role: biosynthetic, additional; domains p450
- corN (ADI59537.1): CorN. predicted role: biosynthetic, additional; domain order ECH
- corM (ADI59536.1): CorM. predicted role: biosynthetic, additional; domain order Thioesterase
- ADI59535.1: hypothetical protein
- corL (ADI59534.1): CorL. predicted role: biosynthetic; domain order PKS_DH - PKS_KS(Trans-AT-KS) - PKS_DHt - PKS_KR - PKS_PP - PKS_KS(Trans-AT-KS) - Trans-AT_docking - ACP_beta - PKS_KS(Trans-AT-KS) - Trans-AT_docking - PKS_DH2 - PKS_KR - cMT - PKS_PP - PKS_KS(Trans-AT-KS) - Trans-AT_docking - PKS_PP - PP-binding
- corK (ADI59533.1): CorK. predicted role: biosynthetic; domain order PKS_KS(Trans-AT-KS) - PKS_DH - PKS_KR - PP-binding - PKS_KS(Trans-AT-KS) - PKS_DH2 - PKS_KR - PP-binding - PKS_KS(Trans-AT-KS) - Trans-AT_docking - PP-binding - ACP_beta
- corJ (ADI59532.1): CorJ. predicted role: biosynthetic; domain order PKS_DH - ACP - PKS_KS(Trans-AT-KS) - Trans-AT_docking - PKS_DH2 - PKS_KR - cMT - PKS_PP - PKS_KS(Trans-AT-KS) - Trans-AT_docking - PP-binding - PKS_KS(Trans-AT-KS) - Trans-AT_docking - PKS_PP
- corI (ADI59531.1): CorI. predicted role: biosynthetic; domain order PKS_PP - PKS_KS(Trans-AT-KS) - Trans-AT_docking - AMP-binding - ACP - PKS_KS(Trans-AT-KS) - PKS_DHt - PKS_DH2 - PKS_KR - PKS_PP - PKS_KS(Trans-AT-KS) - Trans-AT_docking
- corH (ADI59530.1): CorH
- corG (ADI59529.1): CorG. predicted role: biosynthetic, additional; domain order ECH
- corF (ADI59528.1): CorF. predicted role: biosynthetic, additional; domain order ECH
- corE (ADI59527.1): CorE. predicted role: biosynthetic, additional
- corD (ADI59526.1): CorD. predicted role: biosynthetic; domain order PKS_KS(Iterative-KS)
- corC (ADI59525.1): CorC. predicted role: biosynthetic, additional; domain order PP-binding
- corB (ADI59524.1): CorB. predicted role: biosynthetic, additional; domains fabH
- corA (ADI59523.1): CorA. predicted role: biosynthetic; domain order PKS_AT

References: PMID 20503218

This cluster makes corallopyronin (MIBiG BGC0001091).

Compounds
- corallopyronin: C30H41NO7, 527.2883 Da; SMILES C/C=C/C/C=C(\C)/C(CC/C(=C/C=C(\C)/C(=C\1/C(=O)C=C(OC1=O)[C@H](C)CC/C=C/NC(=O)OC)/O)/C)O; bioactivity: antibacterial; database ids pubchem:54737730, pubchem:136192878